MNXR167019: reaction in the MetaNetX namespace

Reaction: NH4(+) + 3-oxocyclopentanecarboxylate = 3-oxocyclopentanecarbonitrile + 2 H2O
Mass and charge balanced.
Compounds:
- NH4(+) (MNXM729302; chebi:28938), H4N, charge 1, SMILES [H][N+]([H])([H])[H]
- 3-oxocyclopentanecarboxylate (MNXM97192; chebi:71191), C6H7O3, charge -1, SMILES O=C1CCC(C(=O)[O-])C1
- 3-oxocyclopentanecarbonitrile (MNXM97191; chebi:71188), C6H7NO, charge 0, SMILES N#CC1CCC(=O)C1
- H2O (WATER; mnx:WATER), H2O, charge 0, SMILES [H]O[H]

The same reaction in each source database:
- Rhea 34859: 3-oxocyclopentanecarbonitrile + 2 H2O = 3-oxocyclopentanecarboxylate + NH4(+)
